decarboxy-S-adenosyl-L-methionine (cpd16165) in ModelSEED biochemistry

Formed in:
- S-Adenosyl-L-methionine <=> CO2 + decarboxy-S-adenosyl-L-methionine (rxn11177)
Consumed in:
- Putrescine + decarboxy-S-adenosyl-L-methionine <=> 5-Methylthioadenosine + Spermidine (rxn11084)